AKAP1: innate immunity interactions
Curated in InnateDB. Organism: Homo sapiens.

ZFP41 interacts with AKAP1 (physical association). anti tag coimmunoprecipitation, epithelial cell, embryonic kidney cell line, PMID 26186194